Organism: Brucella canis (strain ATCC 23365 / NCTC 10854 / RM-666)

Sub-pathway: 7,8-dihydroneopterin triphosphate from GTP
Step 1 of 1: GTP cyclohydrolase 1, gene folE (BCAN_A1090), UniProt A9M586, EC 3.5.4.16
  GTP + H2O = 7,8-dihydroneopterin 3'-triphosphate + formate + H(+) [RHEA:17473]
  Evidence for the pathway: by sequence model

Pathway: 7,8-dihydroneopterin triphosphate biosynthesis (cofactor biosynthesis) in Brucella canis (strain ATCC 23365 / NCTC 10854 / RM-666).
